Organism: Homo sapiens

Regulation collected from pathway and interaction resources:
- CAMK2A (Calcium/calmodulin-dependent protein kinase type II subunit alpha) activates [this gene product] [HPRD, HPRD-phos, PhosphoPoint, PhosphoSite, SIGNOR, iPTMnet, phosphoELM; PMID 9813144]
- Phosphorylation at Ser10 by PAK4 [PhosphoSite, REACH, Sparser; PMID 32005669]; PAK6 [PhosphoSite]
- Phosphorylation at Thr38 by CAMK2A [HPRD, KEA, PhosphoSite, SIGNOR, phosphoELM; PMID 9813144]
- Binding partners, no direction known: KRIT1 [HINT, HPRD, IntAct, Lit-BM-17; PMID 11741838, 11854171, 23317506, 23695561, 25910212, 33961781, 25814554]; LRP1 [Adhesome, HPRD, Lit-BM-17; PMID 10827173]; LRP2 [HPRD, Lit-BM-17, SPIKE; PMID 10827173, 16713569]; NME2 [IntAct, Lit-BM-17; PMID 11919189]

Intercellular roles and location: adhesion, cell surface, extracellular, intracellular, intracellular intercellular related, matrix adhesion, plasma membrane, plasma membrane transmembrane, receptor
SIGNOR pathways: Integrin Signaling

Target: ITGB1BP1
Identifier: O14713
Protein name: Integrin beta-1-binding protein 1